Pathway figure: FG-4592 activity on depression
Paper: FG-4592 Improves Depressive-Like Behaviors through HIF-1-Mediated Neurogenesis and Synapse Plasticity in Rats. Gaifen Li, et al. Neurotherapeutics. 2020 Apr;17(2):664-675. PMC7283439, Fig. 7
Text mining of the figure suggests these Homo sapiens genes: EPO, BDNF, HOMER1

Caption: Schematic model of FG-4592 activity on depression. Schematic representation of molecular mechanisms underlying the protective effect of FG-4592 on depression and memory impairment by activation of hypoxia-inducible factor-1 (HIF-1) signaling after inhibition of prolyl hydroxylase enzyme activity. Brain-derived neurotrophic factor (BDNF) and postsynaptic density protein 95 (PSD95) expression increased when the HIF signaling pathway was activated, eventually leading to increased hippocampal neurogenesis and synaptic plasticity that elicit exerts antidepressant effects
